Protein: Ar (androgen receptor)
Species: Mus musculus
Database: PhosphoSitePlus regulatory sites
Protein type: DNA-binding; Nuclear receptor; Transcription factor
UniProt: P19091

Modified sites with a known effect (2):
- Y531 phosphorylation: DHVLPIDyYFPPQKT | function: intracellular localization | process: cell cycle regulation; carcinogenesis, induced; cell motility, induced; cell growth, induced; transcription, induced | PMID 35595729
- S794 phosphorylation: MKALLLFsIIPVDGL | domain Hormone_recep | function: molecular association, regulation; intracellular localization; activity, inhibited; phosphorylation | process: carcinogenesis, altered; transcription, inhibited; transcription, altered; signaling pathway regulation | protein binding: AR (induced) | PMID 34715066; 36470072
